NAIP (NLR family, apoptosis inhibitory protein)
Signalling relations curated in SPIKE. Organism: Homo sapiens.

Member of: IAP-fam (family); BIRC (family)